HDAC6-PHGDH complex
Homo sapiens, CORUM

Histone deacetylase 6 is a multifunctional lysine deacetylase that emerged as a central facilitator of response to stress and may play an important role in cancer cell proliferation. HDAC6-interacting proteins in LNCaP metastatic prostate cancer cells were found to be involved in several cellular processes (PMID: 26643866).

Functions: histone deacetylase activity; phosphoglycerate dehydrogenase activity; histone deacetylase binding
Drugs: The histone deacetylase 6-inhibitor tubacin has been shown to slow the growth of metastatic prostate cancer cells and sensitize cancer cells to chemotherapeutic agents (PMID: 26643866).
Cell line: human LNCaP cells
Purification: mass spectrometry studies of complexes; western blot
Reference: PMID 26643866

Subunits (2):
- HDAC6 (histone deacetylase 6): Histone deacetylase 6
- PHGDH (phosphoglycerate dehydrogenase): D-3-phosphoglycerate dehydrogenase
